Type: chemical
Organism: Homo sapiens

Targets:
[this chemical] down-regulates HDAC1 by chemical inhibition. Other
[this chemical] down-regulates HDAC10 by chemical inhibition. Other
[this chemical] down-regulates HDAC2 by chemical inhibition. Other
[this chemical] down-regulates HDAC3 by chemical inhibition. Other
[this chemical] down-regulates HDAC6 by chemical inhibition. Other

Regulator: 3-[(dimethylamino)methyl]-N-[2-[4-[(hydroxyamino)-oxomethyl]phenoxy]ethyl]-2-benzofurancarboxamide
Identifier: CHEBI:92223